streptolysin O
Rattus norvegicus, Comparative Toxicogenomics Database, MeSH C025964

Streptolysin O results in increased phosphorylation of protein:
- Mapt (PMID 30497524)

Interactions in context:
- PD 150606 inhibits the reaction [streptolysin O results in increased phosphorylation of MAPT protein] (PMID 30497524)

Effects on cell and tissue processes:
- streptolysin O promotes the reaction [arcaine results in increased histamine secretion mediated by immunoglobulin], in Mast Cells (PMID 10431764)
- streptolysin O promotes the reaction [Spermine results in increased histamine secretion mediated by immunoglobulin], in Mast Cells (PMID 10431764)
- PD 150606 inhibits the reaction [streptolysin O results in increased positive regulation of plasma membrane repair], in Hippocampus, Neurons, Cells, Cultured (PMID 30497524)
- streptolysin O results in increased positive regulation of plasma membrane repair, in Hippocampus, Neurons, Cells, Cultured (PMID 30497524)
